Organism: Homo sapiens
Source: HTRIdb
Content: experimentally verified transcription factor binding to human genes, grouped by technique and paper

Chromatin Immunoprecipitation, PMID 17704768 (1):
JUN

Transcription factor: KDM2B (lysine demethylase 2B)
